Target: ZNF267
Organism: Homo sapiens
Identifier: Q14586
Protein name: Zinc finger protein 267

Regulation collected from pathway and interaction resources:
- FOXP3 (Forkhead box protein P3) regulates transcription of ZNF267 [HTRIdb; PMID 20554955]
- Transcription factors without a cited paper, each regulates transcription of ZNF267: E2F4 [PAZAR, RegNetwork, TRED, DoRothEA confidence A]; STAT1 [ARACNe-GTEx, KEGG, PAZAR, DoRothEA confidence A]

Intercellular roles and location: intracellular